Regulon: GguR regulon
Organism: Ralstonia pickettii 12J
Source: RegPrecise 3
Regulator type: Transcription factor
Size: 6 genes in 2 operons
Method: comparative genomics reconstruction; positions are relative to the first gene's start codon
Biological process: Glucarate utilization; Galactarate utilization
Regulator family: GntR/Others
Regulator locus tag: Rpic_0945
Regulog: GguR - Ralstonia

Regulated operons:
Operon gguR
  Site: CAGTCGTCGTACAACAC at -85 (score 4.8)
  gguR (Rpic_0945): Predicted D-glucarate or D-galactorate utilization regulator, GntR family
Operon gudD-exuT-agl-omp-aldE
  Site: GTGTTGTACGACGACTG at -17 (score 4.8)
  gudD (Rpic_0946): Glucarate dehydratase (EC 4.2.1.40)
  exuT (Rpic_0947): Hexuronate transporter, MFS family
  agl (Rpic_0948): Alpha-glucosidase (EC 3.2.1.20)
  omp (Rpic_0949): Outer membrane porin protein 32 precursor
  aldE (Rpic_0950): Aldose 1-epimerase
